VWC2L (Homo sapiens): relations recorded in Comparative Toxicogenomics Database

VWC2L is affected by Aflatoxin B2 alpha [PMID 30157460]; aflatoxin B1 [PMID 27153756, 30157460]; benzo[a]pyrene [PMID 27901495]; cadmium atom [PMID 35301059]; perfluorononanoic acid [PMID 25812627]; perfluorooctane-1-sulfonic acid [PMID 25812627]; perfluorooctanoic acid [PMID 25812627]; valproic acid [PMID 29154799].